Organism: Homo sapiens

Receptors in cell-cell communication lists:
1. ENG (Endoglin): listed by Cellinker (via LIANA)

Ligand: SMAP1
Protein name: Stromal membrane-associated protein 1